# GNAQ-GPR55-RGS2 complex

Organism: Homo sapiens
Source: CORUM
Cell line: 293T cells
Purification: bioluminescence resonance energy transfer; coimmunoprecipitation
Reference: PMID 33092790

G-protein coupled receptor 55 (GPR55) is one of GPCRs and activated by endogenous cannabinoids. A family of regulators of G-protein signaling (RGS) stimulates GTP hydrolysis of alpha subunit of G-protein (Galpha) and inhibits GPCR/Galpha-mediated signaling. RGS2 is member of R4 RGS family and mainly attenuates GPCR/G(alpha)q signaling. GPR55 interacted with RGS2 alone and also formed a ternary complex with RGS2 and either G(alpha)q or G(alpha)12. In the presence of GPR55 alone and together with G(alpha)q or G(alpha)12, RGS2 translocated from the cytoplasm to plasma membrane while RGS1 remained in the cytoplasm. GPR55 activation significantly induced ERK phosphorylation and intracellular calcium mobilization, which were markedly inhibited by RGS2 in HCT116 colon cancer cell line. Furthermore, GPR55-mediated cell proliferation and migration of HCT116 cells, was significantly attenuated by RGS2 (PMID: 33092790).

Subunits (3):
- GNAQ (G protein subunit alpha q): Guanine nucleotide-binding protein G(q) subunit alpha
- GPR55 (G protein-coupled receptor 55): G-protein coupled receptor 55
- RGS2 (regulator of G protein signaling 2): Regulator of G-protein signaling 2

Functions: plasma membrane; G protein-coupled receptor signaling pathway; regulation of cell migration; cannabinoid signaling pathway; regulation of cell population proliferation; calcium ion homeostasis; regulation of ERK1 and ERK2 cascade
